Organism: Homo sapiens

Regulation collected from pathway and interaction resources:
- BSG (Basigin) acts on [this gene product] [HINT, HPRD, NetPath, connectomeDB2020; PMID 33333023, 35271311, 10921872, 14607782, 21792931]
- MYC (Myc proto-oncogene protein) activates [this gene product] [SPIKE; PMID 17093053]
- PPARA (Peroxisome proliferator-activated receptor alpha) induces transcription of [this gene product] [ExTRI, GEREDB, NTNU.Curated; PMID 18375207, 20306479]
- AR (Androgen receptor) regulates transcription of [this gene product] [HTRIdb; PMID 20610535]
- FOXP3 (Forkhead box protein P3) regulates transcription of [this gene product] [HTRIdb; PMID 20554955]
- TP53 (Cellular tumor antigen p53) induces transcription of [this gene product] [ExTRI, NTNU.Curated; PMID 22184616]
- TRIM28 (Transcription intermediary factor 1-beta) regulates transcription of [this gene product] [PAZAR; PMID 17542650]
- USF1 (Upstream stimulatory factor 1) represses transcription of [this gene product] [ENCODE-proximal, ExTRI, HOCOMOCO, JASPAR, NTNU.Curated, TRRUST, DoRothEA confidence C; PMID 15691871]
- USF2 (Upstream stimulatory factor 2) represses transcription of [this gene product] [ExTRI, NTNU.Curated; PMID 15691871]
- hsa-miR-124-3p targets the mRNA of [this gene product] [miRTarBase; PMID 19427019]
- hsa-miR-376a* targets the mRNA of [this gene product] [miRTarBase, miRecords; PMID 17322061]

Intercellular roles and location: cell surface, cell surface ligand, extracellular, intracellular, plasma membrane, receptor, transmembrane, transporter
NetPath pathways: Thyroid-stimulating hormone (TSH)

Target: SLC16A1
Identifier: P53985
Protein name: Monocarboxylate transporter 1